Rev-Erb-α
Class: nuclear hormone receptor
Family: 1D. Rev-Erb receptors
Genes: human NR1D1; mouse Nr1d1; rat Nr1d1

Ligands:
Endogenous: heme (agonist, selective; human; PMID 18037887, 18006707)
GSK4112 (agonist, selective; pIC50 5.6; human; PMID 21043485)
GSK4112 (agonist, selective; pEC50 6.4; human; PMID 20677822)
SR9009 (agonist; pIC50 6.2; human; PMID 22460951)
SR9011 (agonist; pIC50 6.1; human; PMID 22460951)
SR8278 (antagonist, selective; pEC50 6.3; human; PMID 21043485)
SR8278 (antagonist, selective; pIC50 6.5; human; PMID 21043485)